Organism: Rattus norvegicus (Rat)

Sub-pathway: L-glutamate from L-proline
Step 2 of 2: Delta-1-pyrroline-5-carboxylate dehydrogenase, mitochondrial, gene Aldh4a1, UniProt P0C2X9, EC 1.2.1.88
  L-glutamate 5-semialdehyde + NAD(+) + H2O = L-glutamate + NADH + 2 H(+) [RHEA:30235]
  Location: Mitochondrion matrix

Pathway: L-proline degradation into L-glutamate (amino-acid degradation) in Rattus norvegicus (Rat).
